Caption: A-E, Flavonoid metabolic pathway genes of longan ECs under blue light of different intensities, at photoperiod of 12h/d; a-e, Flavonoid metabolic pathway genes of longan ECs under blue light of different photoperiods, at light intensity of 32 μmol ·m-2 ·s-1.
Paper: Effects of blue light on flavonoid accumulation linked to the expression of miR393, miR394 and miR395 in longan embryogenic calli. Hansheng Li, et al. PLoS One. 2018;13(1):e0191444. PMC5790225, F6
Pathway figure: Effects of blue light on flavonoid accumulation linked to the expression of miR393, miR394 and miR395 in longan embryogenic calli
